iECO103_1326: Cell Envelope Biosynthesis
Organism: Escherichia coli O103:H2 str. 12009
132 reactions and 50 genes.

1. 3-oxoacyl-[acyl-carrier-protein] reductase (n-C4:0), EC 1.1.1.100
   Acetoacetyl-ACP + H+ + Nicotinamide adenine dinucleotide phosphate - reduced <=> (3R)-3-Hydroxyacyl-[acyl-carrier protein] + Nicotinamide adenine dinucleotide phosphate  (cytosol)
   Genes: fabG [ECO103_1138]

2. 3-hydroxyacyl-[acyl-carrier-protein] dehydratase (n-C4:0), EC 4.2.1.58
   (3R)-3-Hydroxyacyl-[acyl-carrier protein] => But-2-enoyl-[acyl-carrier protein] + H2O  (cytosol)
   Genes: fabA [ECO103_1000] or fabZ [ECO103_0178]

3. Enoyl-[acyl-carrier-protein] reductase (NADH) (n-C4:0), EC 2.3.1.-
   But-2-enoyl-[acyl-carrier protein] + H+ + Nicotinamide adenine dinucleotide - reduced => Butyryl-ACP (n-C4:0ACP) + Nicotinamide adenine dinucleotide  (cytosol)
   Genes: fabI [ECO103_1452]

4. 3-oxoacyl-[acyl-carrier-protein] synthase (n-C6:0), EC 2.3.1.86
   Butyryl-ACP (n-C4:0ACP) + H+ + Malonyl-[acyl-carrier protein] => 3-Oxohexanoyl-[acyl-carrier protein] + Acyl carrier protein + CO2  (cytosol)
   Genes: fabF [ECO103_1140] or fabB [ECO103_2787]

5. 3-oxoacyl-[acyl-carrier-protein] reductase (n-C6:0), EC 2.3.1.86, 2.3.1.-, 2.3.1.85, 1.1.1.100
   3-Oxohexanoyl-[acyl-carrier protein] + H+ + Nicotinamide adenine dinucleotide phosphate - reduced <=> (R)-3-Hydroxyhexanoyl-[acyl-carrier protein] + Nicotinamide adenine dinucleotide phosphate  (cytosol)
   Genes: fabG [ECO103_1138]

6. 3-hydroxyacyl-[acyl-carrier-protein] dehydratase (n-C6:0), EC 2.3.1.85, 4.2.1.58, 2.3.1.86, 4.2.1.59, 2.3.1.-
   (R)-3-Hydroxyhexanoyl-[acyl-carrier protein] => H2O + Trans-Hex-2-enoyl-[acyl-carrier protein]  (cytosol)
   Genes: fabA [ECO103_1000] or fabZ [ECO103_0178]

7. Enoyl-[acyl-carrier-protein] reductase (NADH) (n-C6:0), EC 2.3.1.-
   H+ + Nicotinamide adenine dinucleotide - reduced + Trans-Hex-2-enoyl-[acyl-carrier protein] => Hexanoyl-ACP (n-C6:0ACP) + Nicotinamide adenine dinucleotide  (cytosol)
   Genes: fabI [ECO103_1452]

8. 3-oxoacyl-[acyl-carrier-protein] synthase (n-C8:0), EC 2.3.1.86
   H+ + Hexanoyl-ACP (n-C6:0ACP) + Malonyl-[acyl-carrier protein] => 3-Oxooctanoyl-[acyl-carrier protein] + Acyl carrier protein + CO2  (cytosol)
   Genes: fabB [ECO103_2787] or fabF [ECO103_1140]

9. 3-oxoacyl-[acyl-carrier-protein] reductase (n-C8:0), EC 2.3.1.86, 2.3.1.-, 2.3.1.85, 1.1.1.100
   3-Oxooctanoyl-[acyl-carrier protein] + H+ + Nicotinamide adenine dinucleotide phosphate - reduced <=> (R)-3-Hydroxyoctanoyl-[acyl-carrier protein] + Nicotinamide adenine dinucleotide phosphate  (cytosol)
   Genes: fabG [ECO103_1138]

10. 3-hydroxyacyl-[acyl-carrier-protein] dehydratase (n-C8:0), EC 2.3.1.85, 4.2.1.58, 2.3.1.86, 4.2.1.61, 4.2.1.59, 2.3.1.-
   (R)-3-Hydroxyoctanoyl-[acyl-carrier protein] => H2O + Trans-Oct-2-enoyl-[acyl-carrier protein]  (cytosol)
   Genes: fabA [ECO103_1000] or fabZ [ECO103_0178]

11. Enoyl-[acyl-carrier-protein] reductase (NADH) (n-C8:0), EC 2.3.1.-
   H+ + Nicotinamide adenine dinucleotide - reduced + Trans-Oct-2-enoyl-[acyl-carrier protein] => Nicotinamide adenine dinucleotide + Octanoyl-ACP (n-C8:0ACP)  (cytosol)
   Genes: fabI [ECO103_1452]

12. 3-oxoacyl-[acyl-carrier-protein] synthase (n-C10:0), EC 2.3.1.86
   H+ + Malonyl-[acyl-carrier protein] + Octanoyl-ACP (n-C8:0ACP) => 3-Oxodecanoyl-[acyl-carrier protein] + Acyl carrier protein + CO2  (cytosol)
   Genes: fabB [ECO103_2787] or fabF [ECO103_1140]

13. 3-oxoacyl-[acyl-carrier-protein] reductase (n-C10:0), EC 2.3.1.86, 2.3.1.-, 2.3.1.85, 1.1.1.100
   3-Oxodecanoyl-[acyl-carrier protein] + H+ + Nicotinamide adenine dinucleotide phosphate - reduced <=> (R)-3-Hydroxydecanoyl-[acyl-carrier protein] + Nicotinamide adenine dinucleotide phosphate  (cytosol)
   Genes: fabG [ECO103_1138]

14. 3-hydroxyacyl-[acyl-carrier-protein] dehydratase (n-C10:0), EC 2.3.1.85, 4.2.1.58, 4.2.1.60, 2.3.1.86, 4.2.1.61, 4.2.1.59, 2.3.1.-
   (R)-3-Hydroxydecanoyl-[acyl-carrier protein] => H2O + Trans-Dec-2-enoyl-[acyl-carrier protein]  (cytosol)
   Genes: fabA [ECO103_1000] or fabZ [ECO103_0178]

15. Enoyl-[acyl-carrier-protein] reductase (NADH) (n-C10:0), EC 2.3.1.-
   H+ + Nicotinamide adenine dinucleotide - reduced + Trans-Dec-2-enoyl-[acyl-carrier protein] => Decanoyl-ACP (n-C10:0ACP) + Nicotinamide adenine dinucleotide  (cytosol)
   Genes: fabI [ECO103_1452]

16. 3-oxoacyl-[acyl-carrier-protein] synthase (n-C12:0), EC 2.3.1.86
   Decanoyl-ACP (n-C10:0ACP) + H+ + Malonyl-[acyl-carrier protein] => 3-Oxododecanoyl-[acyl-carrier protein] + Acyl carrier protein + CO2  (cytosol)
   Genes: fabF [ECO103_1140] or fabB [ECO103_2787]

17. 3-oxoacyl-[acyl-carrier-protein] reductase (n-C12:0), EC 2.3.1.86, 2.3.1.-, 2.3.1.85, 1.1.1.100
   3-Oxododecanoyl-[acyl-carrier protein] + H+ + Nicotinamide adenine dinucleotide phosphate - reduced <=> (R)-3-Hydroxydodecanoyl-[acyl-carrier protein] + Nicotinamide adenine dinucleotide phosphate  (cytosol)
   Genes: fabG [ECO103_1138]

18. 3-hydroxyacyl-[acyl-carrier-protein] dehydratase (n-C12:0), EC 2.3.1.85, 4.2.1.58, 4.2.1.60, 2.3.1.86, 4.2.1.61, 4.2.1.59, 2.3.1.-
   (R)-3-Hydroxydodecanoyl-[acyl-carrier protein] => H2O + Trans-Dodec-2-enoyl-[acyl-carrier protein]  (cytosol)
   Genes: fabZ [ECO103_0178] or fabA [ECO103_1000]

19. Enoyl-[acyl-carrier-protein] reductase (NADH) (n-C12:0), EC 2.3.1.-
   H+ + Nicotinamide adenine dinucleotide - reduced + Trans-Dodec-2-enoyl-[acyl-carrier protein] => Dodecanoyl-ACP (n-C12:0ACP) + Nicotinamide adenine dinucleotide  (cytosol)
   Genes: fabI [ECO103_1452]

20. 3-oxoacyl-[acyl-carrier-protein] synthase (n-C14:0), EC 2.3.1.86
   Dodecanoyl-ACP (n-C12:0ACP) + H+ + Malonyl-[acyl-carrier protein] => 3-Oxotetradecanoyl-[acyl-carrier protein] + Acyl carrier protein + CO2  (cytosol)
   Genes: fabB [ECO103_2787] or fabF [ECO103_1140]

21. 3-oxoacyl-[acyl-carrier-protein] reductase (n-C14:0), EC 2.3.1.86, 2.3.1.-, 2.3.1.85, 1.1.1.100
   3-Oxotetradecanoyl-[acyl-carrier protein] + H+ + Nicotinamide adenine dinucleotide phosphate - reduced <=> (R)-3-Hydroxytetradecanoyl-[acyl-carrier protein] + Nicotinamide adenine dinucleotide phosphate  (cytosol)
   Genes: fabG [ECO103_1138]

22. 3-hydroxyacyl-[acyl-carrier-protein] dehydratase (n-C14:0), EC 2.3.1.85, 2.3.1.86, 4.2.1.61, 4.2.1.59, 2.3.1.-
   (R)-3-Hydroxytetradecanoyl-[acyl-carrier protein] => H2O + Trans-Tetradec-2-enoyl-[acyl-carrier protein]  (cytosol)
   Genes: fabA [ECO103_1000] or fabZ [ECO103_0178]

23. Enoyl-[acyl-carrier-protein] reductase (NADH) (n-C14:0), EC 2.3.1.-
   H+ + Nicotinamide adenine dinucleotide - reduced + Trans-Tetradec-2-enoyl-[acyl-carrier protein] => Myristoyl-ACP (n-C14:0ACP) + Nicotinamide adenine dinucleotide  (cytosol)
   Genes: fabI [ECO103_1452]

24. 3-oxoacyl-[acyl-carrier-protein] synthase (n-C16:0), EC 2.3.1.86
   H+ + Malonyl-[acyl-carrier protein] + Myristoyl-ACP (n-C14:0ACP) => 3-Oxohexadecanoyl-[acyl-carrier protein] + Acyl carrier protein + CO2  (cytosol)
   Genes: fabB [ECO103_2787] or fabF [ECO103_1140]

25. 3-oxoacyl-[acyl-carrier-protein] reductase (n-C16:0), EC 2.3.1.86, 2.3.1.-, 2.3.1.85, 1.1.1.100
   3-Oxohexadecanoyl-[acyl-carrier protein] + H+ + Nicotinamide adenine dinucleotide phosphate - reduced <=> R-3-hydroxypalmitoyl-[acyl-carrier protein] + Nicotinamide adenine dinucleotide phosphate  (cytosol)
   Genes: fabG [ECO103_1138]

26. 3-hydroxyacyl-[acyl-carrier-protein] dehydratase (n-C16:0), EC 2.3.1.85, 2.3.1.86, 4.2.1.61, 4.2.1.59, 2.3.1.-
   R-3-hydroxypalmitoyl-[acyl-carrier protein] => H2O + Trans-Hexadec-2-enoyl-[acyl-carrier protein]  (cytosol)
   Genes: fabA [ECO103_1000] or fabZ [ECO103_0178]

27. Enoyl-[acyl-carrier-protein] reductase (NADH) (n-C16:0), EC 1.3.1.9
   H+ + Nicotinamide adenine dinucleotide - reduced + Trans-Hexadec-2-enoyl-[acyl-carrier protein] => Nicotinamide adenine dinucleotide + Palmitoyl-ACP (n-C16:0ACP)  (cytosol)
   Genes: fabI [ECO103_1452]

28. 3-oxoacyl-[acyl-carrier-protein] synthase (n-C18:0), EC 2.3.1.41
   H+ + Malonyl-[acyl-carrier protein] + Palmitoyl-ACP (n-C16:0ACP) => 3-Oxooctadecanoyl-[acyl-carrier protein] + Acyl carrier protein + CO2  (cytosol)
   Genes: fabF [ECO103_1140] or fabB [ECO103_2787]

29. 3-oxoacyl-[acyl-carrier-protein] reductase (n-C18:0), EC 1.1.1.100
   3-Oxooctadecanoyl-[acyl-carrier protein] + H+ + Nicotinamide adenine dinucleotide phosphate - reduced <=> (R)-3-Hydroxyoctadecanoyl-[acyl-carrier protein] + Nicotinamide adenine dinucleotide phosphate  (cytosol)
   Genes: fabG [ECO103_1138]

30. 3-hydroxyacyl-[acyl-carrier-protein] dehydratase (n-C18:0), EC 4.2.1.61, 4.2.1.-, 2.3.1.-
   (R)-3-Hydroxyoctadecanoyl-[acyl-carrier protein] => H2O + Trans-octadec-2-enoyl-[acyl-carrier protein]  (cytosol)
   Genes: fabA [ECO103_1000] or fabZ [ECO103_0178]

31. Enoyl-[acyl-carrier-protein] reductase (NADH) (n-C18:0), EC 1.3.1.9
   H+ + Nicotinamide adenine dinucleotide - reduced + Trans-octadec-2-enoyl-[acyl-carrier protein] => Nicotinamide adenine dinucleotide + Octadecanoyl-ACP (n-C18:0ACP)  (cytosol)
   Genes: fabI [ECO103_1452]

32. Enoyl-[acyl-carrier-protein] reductase (NADPH) (n-C18:0), EC 1.3.1.10
   H+ + Nicotinamide adenine dinucleotide phosphate - reduced + Trans-octadec-2-enoyl-[acyl-carrier protein] => Nicotinamide adenine dinucleotide phosphate + Octadecanoyl-ACP (n-C18:0ACP)  (cytosol)
   Genes: fabI [ECO103_1452]

33. Acyl-[acyl-carrier-protein] synthetase (n-C14:0), EC 6.2.1.20
   Acyl carrier protein + ATP + Tetradecanoate (n-C14:0) => AMP + Myristoyl-ACP (n-C14:0ACP) + Diphosphate  (cytosol)
   Genes: aas [ECO103_3396] and acpP [ECO103_1139]

34. Fatty-acyl-ACP hydrolase, EC 3.1.2.14
   H2O + Myristoyl-ACP (n-C14:0ACP) => Acyl carrier protein + H+ + Tetradecanoate (n-C14:0)  (cytosol)
   Genes: yajB [ECO103_0378]

35. Acyl-[acyl-carrier-protein] synthetase  (n-C14:1), EC 6.2.1.20
   Acyl carrier protein + ATP + Tetradecenoate (n-C14:1) => AMP + Diphosphate + Cis-tetradec-7-enoyl-[acyl-carrier protein] (n-C14:1)  (cytosol)
   Genes: aas [ECO103_3396] and acpP [ECO103_1139]

36. 3-oxoacyl-[acyl-carrier-protein] synthase (n-C16:1), EC 2.3.1.41
   H+ + Malonyl-[acyl-carrier protein] + Cis-tetradec-7-enoyl-[acyl-carrier protein] (n-C14:1) => 3-oxo-cis-palm-9-eoyl-[acyl-carrier protein] + Acyl carrier protein + CO2  (cytosol)
   Genes: fabB [ECO103_2787]

37. 3-oxoacyl-[acyl-carrier-protein] reductase (n-C16:1), EC 1.1.1.100
   3-oxo-cis-palm-9-eoyl-[acyl-carrier protein] + H+ + Nicotinamide adenine dinucleotide phosphate - reduced => (R)-3-hydroxy-cis-palm-9-eoyl-[acyl-carrier protein] + Nicotinamide adenine dinucleotide phosphate  (cytosol)
   Genes: fabG [ECO103_1138]

38. 3-hydroxyacyl-[acyl-carrier-protein] dehydratase (n-C16:1), EC 4.2.1.61
   (R)-3-hydroxy-cis-palm-9-eoyl-[acyl-carrier protein] => H2O + Trans-3-cis-9-palmitoleoyl-[acyl-carrier protein]  (cytosol)
   Genes: fabZ [ECO103_0178] or fabA [ECO103_1000]

39. Enoyl-[acyl-carrier-protein] reductase (NADH) (n-C16:1), EC 1.3.1.9
   H+ + Nicotinamide adenine dinucleotide - reduced + Trans-3-cis-9-palmitoleoyl-[acyl-carrier protein] => Cis-hexadec-9-enoyl-[acyl-carrier protein] (n-C16:1) + Nicotinamide adenine dinucleotide  (cytosol)
   Genes: fabI [ECO103_1452]

40. 3-oxoacyl-[acyl-carrier-protein] synthase (n-C18:1), EC 2.3.1.179
   H+ + Cis-hexadec-9-enoyl-[acyl-carrier protein] (n-C16:1) + Malonyl-[acyl-carrier protein] => 3-oxo-cis-vacc-11-enoyl-[acyl-carrier protein] + Acyl carrier protein + CO2  (cytosol)
   Genes: fabF [ECO103_1140]

41. 3-oxoacyl-[acyl-carrier-protein] reductase (n-C18:1), EC 1.1.1.100
   3-oxo-cis-vacc-11-enoyl-[acyl-carrier protein] + H+ + Nicotinamide adenine dinucleotide phosphate - reduced => (R)-3-hydroxy-cis-vacc-11-enoyl-[acyl-carrier protein] + Nicotinamide adenine dinucleotide phosphate  (cytosol)
   Genes: fabG [ECO103_1138]

42. 3-hydroxyacyl-[acyl-carrier-protein] dehydratase (n-C18:1), EC 4.2.1.61
   (R)-3-hydroxy-cis-vacc-11-enoyl-[acyl-carrier protein] => H2O + Trans-3-cis-11-vacceoyl-[acyl-carrier protein]  (cytosol)
   Genes: fabA [ECO103_1000] or fabZ [ECO103_0178]

43. Enoyl-[acyl-carrier-protein] reductase (NADH) (n-C18:1), EC 1.3.1.9
   H+ + Nicotinamide adenine dinucleotide - reduced + Trans-3-cis-11-vacceoyl-[acyl-carrier protein] => Nicotinamide adenine dinucleotide + Cis-octadec-11-enoyl-[acyl-carrier protein] (n-C18:1)  (cytosol)
   Genes: fabI [ECO103_1452]

44. Enoyl-[acyl-carrier-protein] reductase (NADPH) (n-C18:1), EC 1.3.1.10
   H+ + Nicotinamide adenine dinucleotide phosphate - reduced + Trans-3-cis-11-vacceoyl-[acyl-carrier protein] => Nicotinamide adenine dinucleotide phosphate + Cis-octadec-11-enoyl-[acyl-carrier protein] (n-C18:1)  (cytosol)
   Genes: fabI [ECO103_1452]

45. Acyl-[acyl-carrier-protein] synthetase  (n-C16:0), EC 6.2.1.20
   Acyl carrier protein + ATP + Hexadecanoate (n-C16:0) => AMP + Palmitoyl-ACP (n-C16:0ACP) + Diphosphate  (cytosol)
   Genes: aas [ECO103_3396] and acpP [ECO103_1139]

46. Fatty-acyl-ACP hydrolase, EC 3.1.2.14
   H2O + Palmitoyl-ACP (n-C16:0ACP) => Acyl carrier protein + H+ + Hexadecanoate (n-C16:0)  (cytosol)
   Genes: yajB [ECO103_0378]

47. Acyl-[acyl-carrier-protein] synthetase  (n-C16:1)
   Acyl carrier protein + ATP + Hexadecenoate (n-C16:1) => AMP + Cis-hexadec-9-enoyl-[acyl-carrier protein] (n-C16:1) + Diphosphate  (cytosol)
   Genes: aas [ECO103_3396] and acpP [ECO103_1139]

48. Fatty-acyl-ACP hydrolase, EC 3.1.2.14
   H2O + Cis-hexadec-9-enoyl-[acyl-carrier protein] (n-C16:1) => Acyl carrier protein + H+ + Hexadecenoate (n-C16:1)  (cytosol)
   Genes: yajB [ECO103_0378]

49. Acyl-[acyl-carrier-protein] synthetase  (n-C18:1)
   Acyl carrier protein + ATP + Octadecenoate (n-C18:1) => AMP + Cis-octadec-11-enoyl-[acyl-carrier protein] (n-C18:1) + Diphosphate  (cytosol)
   Genes: aas [ECO103_3396] and acpP [ECO103_1139]

50. Acyl-[acyl-carrier-protein] synthetase  (n-C18:0), EC 6.2.1.20
   Acyl carrier protein + ATP + Octadecanoate (n-C18:0) => AMP + Octadecanoyl-ACP (n-C18:0ACP) + Diphosphate  (cytosol)
   Genes: aas [ECO103_3396] and acpP [ECO103_1139]

51. Acyl-[acyl-carrier-protein] synthetase  (n-C12:0), EC 6.2.1.
   Acyl carrier protein + ATP + Dodecanoate (n-C12:0) => AMP + Dodecanoyl-ACP (n-C12:0ACP) + Diphosphate  (cytosol)
   Genes: aas [ECO103_3396] and acpP [ECO103_1139]

52. Fatty-acyl-ACP hydrolase, EC 3.1.2.21
   Dodecanoyl-ACP (n-C12:0ACP) + H2O => Acyl carrier protein + Dodecanoate (n-C12:0) + H+  (cytosol)
   Genes: yajB [ECO103_0378]

53. Acyl-[acyl-carrier-protein] synthetase  (n-C10:0), EC 6.2.1.20
   Acyl carrier protein + ATP + Decanoate (n-C10:0) => AMP + Decanoyl-ACP (n-C10:0ACP) + Diphosphate  (cytosol)
   Genes: aas [ECO103_3396] and acpP [ECO103_1139]

54. Fatty-acyl-ACP hydrolase, EC 3.1.2.21
   Decanoyl-ACP (n-C10:0ACP) + H2O => Acyl carrier protein + Decanoate (n-C10:0) + H+  (cytosol)
   Genes: yajB [ECO103_0378]

55. Acyl-[acyl-carrier-protein] synthetase  (n-C8:0), EC 6.2.1.
   Acyl carrier protein + ATP + Octanoate (n-C8:0) => AMP + Octanoyl-ACP (n-C8:0ACP) + Diphosphate  (cytosol)
   Genes: aas [ECO103_3396] and acpP [ECO103_1139]

56. Fatty-acyl-ACP hydrolase, EC 3.1.2.21
   H2O + Octanoyl-ACP (n-C8:0ACP) => Acyl carrier protein + H+ + Octanoate (n-C8:0)  (cytosol)
   Genes: yajB [ECO103_0378]

57. Enoyl-[acyl-carrier-protein] reductase (NADPH) (n-C16:1), EC 1.3.1.10
   H+ + Nicotinamide adenine dinucleotide phosphate - reduced + Trans-3-cis-9-palmitoleoyl-[acyl-carrier protein] => Cis-hexadec-9-enoyl-[acyl-carrier protein] (n-C16:1) + Nicotinamide adenine dinucleotide phosphate  (cytosol)
   Genes: fabI [ECO103_1452]

58. Fatty-acyl-ACP hydrolase, EC 3.1.2.14
   H2O + Cis-tetradec-7-enoyl-[acyl-carrier protein] (n-C14:1) => Acyl carrier protein + H+ + Tetradecenoate (n-C14:1)  (cytosol)
   Genes: yajB [ECO103_0378]

59. Enoyl-[acyl-carrier-protein] reductase (NADPH) (n-C16:0), EC 1.3.1.10
   H+ + Nicotinamide adenine dinucleotide phosphate - reduced + Trans-Hexadec-2-enoyl-[acyl-carrier protein] => Nicotinamide adenine dinucleotide phosphate + Palmitoyl-ACP (n-C16:0ACP)  (cytosol)
   Genes: fabI [ECO103_1452]

60. Enoyl-[acyl-carrier-protein] reductase (NADPH) (n-C14:0), EC 2.3.1.86
   H+ + Nicotinamide adenine dinucleotide phosphate - reduced + Trans-Tetradec-2-enoyl-[acyl-carrier protein] => Myristoyl-ACP (n-C14:0ACP) + Nicotinamide adenine dinucleotide phosphate  (cytosol)
   Genes: fabI [ECO103_1452]

61. Enoyl-[acyl-carrier-protein] reductase (NADPH) (n-C12:0), EC 2.3.1.86
   H+ + Nicotinamide adenine dinucleotide phosphate - reduced + Trans-Dodec-2-enoyl-[acyl-carrier protein] => Dodecanoyl-ACP (n-C12:0ACP) + Nicotinamide adenine dinucleotide phosphate  (cytosol)
   Genes: fabI [ECO103_1452]

62. Enoyl-[acyl-carrier-protein] reductase (NADPH) (n-C10:0), EC 2.3.1.86
   H+ + Nicotinamide adenine dinucleotide phosphate - reduced + Trans-Dec-2-enoyl-[acyl-carrier protein] => Decanoyl-ACP (n-C10:0ACP) + Nicotinamide adenine dinucleotide phosphate  (cytosol)
   Genes: fabI [ECO103_1452]

63. Trans-2-decenoyl-ACP isomerase
   Trans-Dec-2-enoyl-[acyl-carrier protein] <=> Cis-dec-3-enoyl-[acyl-carrier protein] (n-C10:1)  (cytosol)
   Genes: fabA [ECO103_1000]

64. 3-oxoacyl-[acyl-carrier-protein] synthase (n-C12:1), EC 2.3.1.41
   Cis-dec-3-enoyl-[acyl-carrier protein] (n-C10:1) + H+ + Malonyl-[acyl-carrier protein] => 3-oxo-cis-dodec-5-enoyl-[acyl-carrier protein] + Acyl carrier protein + CO2  (cytosol)
   Genes: fabB [ECO103_2787]

65. 3-oxoacyl-[acyl-carrier-protein] reductase (n-C12:1), EC 1.1.1.100
   3-oxo-cis-dodec-5-enoyl-[acyl-carrier protein] + H+ + Nicotinamide adenine dinucleotide phosphate - reduced => (R)-3-hydroxy-cis-dodec-5-enoyl-[acyl-carrier protein] + Nicotinamide adenine dinucleotide phosphate  (cytosol)
   Genes: fabG [ECO103_1138]

66. 3-hydroxyacyl-[acyl-carrier-protein] dehydratase (n-C12:1), EC 4.2.1.61
   (R)-3-hydroxy-cis-dodec-5-enoyl-[acyl-carrier protein] => H2O + Trans-3-cis-5-dodecenoyl-[acyl-carrier protein]  (cytosol)
   Genes: fabZ [ECO103_0178] or fabA [ECO103_1000]

67. Enoyl-[acyl-carrier-protein] reductase (NADH) (n-C12:1), EC 1.3.1.9
   H+ + Nicotinamide adenine dinucleotide - reduced + Trans-3-cis-5-dodecenoyl-[acyl-carrier protein] => Cis-dodec-5-enoyl-[acyl-carrier protein] (n-C12:1) + Nicotinamide adenine dinucleotide  (cytosol)
   Genes: fabI [ECO103_1452]

68. 3-oxoacyl-[acyl-carrier-protein] synthase (n-C14:1), EC 2.3.1.41
   Cis-dodec-5-enoyl-[acyl-carrier protein] (n-C12:1) + H+ + Malonyl-[acyl-carrier protein] => 3-oxo-cis-myristol-7-eoyl-[acyl-carrier protein] + Acyl carrier protein + CO2  (cytosol)
   Genes: fabB [ECO103_2787]

69. 3-oxoacyl-[acyl-carrier-protein] reductase (n-C14:1), EC 1.1.1.100
   3-oxo-cis-myristol-7-eoyl-[acyl-carrier protein] + H+ + Nicotinamide adenine dinucleotide phosphate - reduced => (R)-3-hydroxy-cis-myristol-7-eoyl-[acyl-carrier protein] + Nicotinamide adenine dinucleotide phosphate  (cytosol)
   Genes: fabG [ECO103_1138]

70. 3-hydroxyacyl-[acyl-carrier-protein] dehydratase (n-C14:1), EC 4.2.1.61
   (R)-3-hydroxy-cis-myristol-7-eoyl-[acyl-carrier protein] => H2O + Trans-3-cis-7-myristoleoyl-[acyl-carrier protein]  (cytosol)
   Genes: fabA [ECO103_1000] or fabZ [ECO103_0178]

71. Enoyl-[acyl-carrier-protein] reductase (NADH) (n-C14:1), EC 1.3.1.9
   H+ + Nicotinamide adenine dinucleotide - reduced + Trans-3-cis-7-myristoleoyl-[acyl-carrier protein] => Nicotinamide adenine dinucleotide + Cis-tetradec-7-enoyl-[acyl-carrier protein] (n-C14:1)  (cytosol)
   Genes: fabI [ECO103_1452]

72. Enoyl-[acyl-carrier-protein] reductase (NADPH) (n-C14:1), EC 1.3.1.10
   H+ + Nicotinamide adenine dinucleotide phosphate - reduced + Trans-3-cis-7-myristoleoyl-[acyl-carrier protein] => Nicotinamide adenine dinucleotide phosphate + Cis-tetradec-7-enoyl-[acyl-carrier protein] (n-C14:1)  (cytosol)
   Genes: fabI [ECO103_1452]

73. Enoyl-[acyl-carrier-protein] reductase (NADPH) (n-C12:1), EC 1.3.1.10
   H+ + Nicotinamide adenine dinucleotide phosphate - reduced + Trans-3-cis-5-dodecenoyl-[acyl-carrier protein] => Cis-dodec-5-enoyl-[acyl-carrier protein] (n-C12:1) + Nicotinamide adenine dinucleotide phosphate  (cytosol)
   Genes: fabI [ECO103_1452]

74. Enoyl-[acyl-carrier-protein] reductase (NADPH) (n-C8:0), EC 2.3.1.86
   H+ + Nicotinamide adenine dinucleotide phosphate - reduced + Trans-Oct-2-enoyl-[acyl-carrier protein] => Nicotinamide adenine dinucleotide phosphate + Octanoyl-ACP (n-C8:0ACP)  (cytosol)
   Genes: fabI [ECO103_1452]

75. Enoyl-[acyl-carrier-protein] reductase (NADPH) (n-C6:0), EC 2.3.1.86
   H+ + Nicotinamide adenine dinucleotide phosphate - reduced + Trans-Hex-2-enoyl-[acyl-carrier protein] => Hexanoyl-ACP (n-C6:0ACP) + Nicotinamide adenine dinucleotide phosphate  (cytosol)
   Genes: fabI [ECO103_1452]

76. Enoyl-[acyl-carrier-protein] reductase (NADPH) (n-C4:0), EC 2.3.1.86
   But-2-enoyl-[acyl-carrier protein] + H+ + Nicotinamide adenine dinucleotide phosphate - reduced => Butyryl-ACP (n-C4:0ACP) + Nicotinamide adenine dinucleotide phosphate  (cytosol)
   Genes: fabI [ECO103_1452]

77. D-alanine-D-alanine ligase (reversible), EC 6.3.2.4
   2 D-Alanine + ATP <=> ADP + D-Alanyl-D-alanine + H+ + Phosphate  (cytosol)
   Genes: ddlA [ECO103_0356] or ddlB [ECO103_0094]

78. UDP-N-acetylmuramoyl-L-alanyl-D-glutamyl-meso-2,6-diaminopimeloyl-D-alanyl-D-alanine synthetase, EC 6.3.2.10
   D-Alanyl-D-alanine + ATP + UDP-N-acetylmuramoyl-L-alanyl-D-gamma-glutamyl-meso-2,6-diaminopimelate => ADP + H+ + Phosphate + UDP-N-acetylmuramoyl-L-alanyl-D-glutamyl-meso-2,6-diaminopimeloyl-D-alanyl-D-alanine  (cytosol)
   Genes: murF [ECO103_0088]

79. Phospho-N-acetylmuramoyl-pentapeptide-transferase (meso-2,6-diaminopimelate), EC 2.7.8.13
   Undecaprenyl phosphate + UDP-N-acetylmuramoyl-L-alanyl-D-glutamyl-meso-2,6-diaminopimeloyl-D-alanyl-D-alanine => Undecaprenyl-diphospho-N-acetylmuramoyl-L-alanyl-D-glutamyl-meso-2,6-diaminopimeloyl-D-alanyl-D-alanine + UMP  (cytosol)
   Genes: mraY [ECO103_0089]

80. UDP-N-acetylglucosamine-N-acetylmuramyl-(pentapeptide)pyrophosphoryl-undecaprenol N-acetylglucosamine transferase, EC 2.4.1.227
   UDP-N-acetyl-D-glucosamine + Undecaprenyl-diphospho-N-acetylmuramoyl-L-alanyl-D-glutamyl-meso-2,6-diaminopimeloyl-D-alanyl-D-alanine => H+ + Undecaprenyl-diphospho-N-acetylmuramoyl-(N-acetylglucosamine)-L-ala-D-glu-meso-2,6-diaminopimeloyl-D-ala-D-ala + UDP  (cytosol)
   Genes: murG [ECO103_0092]

81. Ethanolamine ammonia-lyase, EC 4.3.1.7
   Ethanolamine => Acetaldehyde + Ammonium  (cytosol)
   Genes: eutC [ECO103_2958] and eutB [ECO103_2959]

82. Fatty-acid-CoA ligase (decanoate transport via vectoral Co-A coupling)
   ATP [cytosol] + Coenzyme A [cytosol] + Decanoate (n-C10:0) [periplasm] + H+ [periplasm] => AMP [cytosol] + Decanoyl-CoA (n-C10:0CoA) [cytosol] + H+ [cytosol] + Diphosphate [cytosol]
   Genes: fadD [ECO103_1994] or ydiD [ECO103_1845]

83. Fatty-acid-CoA thioesterase (decanoate), EC 3.1.2.2
   Decanoyl-CoA (n-C10:0CoA) + H2O => Coenzyme A + Decanoate (n-C10:0) + H+  (cytosol)
   Genes: tesB [ECO103_0429]

84. Fatty-acid-CoA ligase (dodecanoate transport via vectoral Co-A coupling)
   ATP [cytosol] + Coenzyme A [cytosol] + Dodecanoate (n-C12:0) [periplasm] + H+ [periplasm] => AMP [cytosol] + Dodecanoyl-CoA (n-C12:0CoA) [cytosol] + H+ [cytosol] + Diphosphate [cytosol]
   Genes: ydiD [ECO103_1845] or fadD [ECO103_1994]

85. Fatty-acid-CoA thioesterase (dodecanoate), EC 3.1.2.2
   Dodecanoyl-CoA (n-C12:0CoA) + H2O => Coenzyme A + Dodecanoate (n-C12:0) + H+  (cytosol)
   Genes: tesB [ECO103_0429]

86. Fatty-acid-CoA ligase (tetradecanoate transport via vectoral Co-A coupling)
   ATP [cytosol] + Coenzyme A [cytosol] + H+ [periplasm] + Tetradecanoate (n-C14:0) [periplasm] => AMP [cytosol] + H+ [cytosol] + Diphosphate [cytosol] + Tetradecanoyl-CoA (n-C14:0CoA) [cytosol]
   Genes: ydiD [ECO103_1845] or fadD [ECO103_1994]

87. Fatty-acid-CoA thioesterase (tetradecanoate), EC 3.1.2.2
   H2O + Tetradecanoyl-CoA (n-C14:0CoA) => Coenzyme A + H+ + Tetradecanoate (n-C14:0)  (cytosol)
   Genes: tesB [ECO103_0429]

88. Fatty-acid-CoA ligase (tetradecenoate transport via vectoral Co-A coupling)
   ATP [cytosol] + Coenzyme A [cytosol] + H+ [periplasm] + Tetradecenoate (n-C14:1) [periplasm] => AMP [cytosol] + H+ [cytosol] + Diphosphate [cytosol] + Tetradecenoyl-CoA (n-C14:1CoA) [cytosol]
   Genes: ydiD [ECO103_1845] or fadD [ECO103_1994]

89. Fatty-acid-CoA thioesterase (tetradecenoate)
   H2O + Tetradecenoyl-CoA (n-C14:1CoA) => Coenzyme A + H+ + Tetradecenoate (n-C14:1)  (cytosol)
   Genes: tesB [ECO103_0429]

90. Fatty-acid-CoA ligase (hexadecanoate transport via vectoral Co-A coupling)
   ATP [cytosol] + Coenzyme A [cytosol] + H+ [periplasm] + Hexadecanoate (n-C16:0) [periplasm] => AMP [cytosol] + H+ [cytosol] + Palmitoyl-CoA (n-C16:0CoA) [cytosol] + Diphosphate [cytosol]
   Genes: ydiD [ECO103_1845] or fadD [ECO103_1994]

91. Fatty-acid-CoA thioesterase (hexadecanoate), EC 3.1.2.22, 3.1.2.2
   H2O + Palmitoyl-CoA (n-C16:0CoA) => Coenzyme A + H+ + Hexadecanoate (n-C16:0)  (cytosol)
   Genes: tesB [ECO103_0429]

92. Fatty-acid-CoA ligase (hexadecenoate transport via vectoral Co-A coupling)
   ATP [cytosol] + Coenzyme A [cytosol] + H+ [periplasm] + Hexadecenoate (n-C16:1) [periplasm] => AMP [cytosol] + H+ [cytosol] + Hexadecenoyl-CoA (n-C16:1CoA) [cytosol] + Diphosphate [cytosol]
   Genes: fadD [ECO103_1994] or ydiD [ECO103_1845]

93. Fatty-acid-CoA thioesterase (hexadecenoate)
   H2O + Hexadecenoyl-CoA (n-C16:1CoA) => Coenzyme A + H+ + Hexadecenoate (n-C16:1)  (cytosol)
   Genes: tesB [ECO103_0429]

94. Fatty-acid-CoA ligase (octadecanoate transport via vectoral Co-A coupling)
   ATP [cytosol] + Coenzyme A [cytosol] + H+ [periplasm] + Octadecanoate (n-C18:0) [periplasm] => AMP [cytosol] + H+ [cytosol] + Diphosphate [cytosol] + Stearoyl-CoA (n-C18:0CoA) [cytosol]
   Genes: ydiD [ECO103_1845] or fadD [ECO103_1994]

95. Fatty-acid-CoA thioesterase (octadecanoate), EC 3.1.2.2
   H2O + Stearoyl-CoA (n-C18:0CoA) => Coenzyme A + H+ + Octadecanoate (n-C18:0)  (cytosol)
   Genes: tesB [ECO103_0429]

96. Fatty-acid-CoA ligase (octadecenoate transport via vectoral Co-A coupling)
   ATP [cytosol] + Coenzyme A [cytosol] + H+ [periplasm] + Octadecenoate (n-C18:1) [periplasm] => AMP [cytosol] + H+ [cytosol] + Octadecenoyl-CoA (n-C18:1CoA) [cytosol] + Diphosphate [cytosol]
   Genes: fadD [ECO103_1994] or ydiD [ECO103_1845]

97. Fatty-acid-CoA thioesterase (octadecenoate)
   H2O + Octadecenoyl-CoA (n-C18:1CoA) => Coenzyme A + H+ + Octadecenoate (n-C18:1)  (cytosol)
   Genes: tesB [ECO103_0429]

98. Fatty-acid-CoA ligase (hexanoate transport via vectoral Co-A coupling)
   ATP [cytosol] + Coenzyme A [cytosol] + H+ [periplasm] + Hexanoate (n-C6:0) [periplasm] => AMP [cytosol] + H+ [cytosol] + Hexanoyl-CoA (n-C6:0CoA) [cytosol] + Diphosphate [cytosol]
   Genes: fadD [ECO103_1994] or ydiD [ECO103_1845]

99. Fatty-acid-CoA thioesterase (hexanoate)
   H2O + Hexanoyl-CoA (n-C6:0CoA) => Coenzyme A + H+ + Hexanoate (n-C6:0)  (cytosol)
   Genes: tesB [ECO103_0429]

100. Fatty-acid-CoA ligase (octanoate transport via vectoral Co-A coupling)
   ATP [cytosol] + Coenzyme A [cytosol] + H+ [periplasm] + Octanoate (n-C8:0) [periplasm] => AMP [cytosol] + H+ [cytosol] + Octanoyl-CoA (n-C8:0CoA) [cytosol] + Diphosphate [cytosol]
   Genes: fadD [ECO103_1994] or ydiD [ECO103_1845]

101. Fatty-acid-CoA thioesterase (octanoate)
   H2O + Octanoyl-CoA (n-C8:0CoA) => Coenzyme A + H+ + Octanoate (n-C8:0)  (cytosol)
   Genes: tesB [ECO103_0429]

102. Glucosamine-1-phosphate N-acetyltransferase, EC 2.3.1.4, 2.3.1.157
   Acetyl-CoA + D-Glucosamine 1-phosphate => N-Acetyl-D-glucosamine 1-phosphate + Coenzyme A + H+  (cytosol)
   Genes: glmU [ECO103_4428]

103. UDP-N-acetylglucosamine diphosphorylase, EC 2.7.7.23
   N-Acetyl-D-glucosamine 1-phosphate + H+ + UTP => Diphosphate + UDP-N-acetyl-D-glucosamine  (cytosol)
   Genes: glmU [ECO103_4428]

104. UDP-N-acetylglucosamine:undecaprenylphosphate N-acetylglucosamine -1-phosphate transferase
   UDP-N-acetyl-D-glucosamine + Undecaprenyl phosphate => UMP + Undecaprenyl diphospho N-acetyl-glucosamine  (cytosol)
   Genes: rfe [ECO103_4380]

105. UDP-N-acetyl-D-mannosaminuronic acid transferase, EC 2.4.1.180
   UDP-N-acetyl-D-mannosaminouronate + Undecaprenyl diphospho N-acetyl-glucosamine => H+ + UDP + Undecaprenyl-diphospho-N-acetylglucosamine-N-acetylmannosaminuronate  (cytosol)
   Genes: rffM [ECO103_4369]

106. DTDP-N-4-acetamido-4,6-dideoxy-D-galactose transferase, EC 2.4.1.325
   DTDP-4-acetamido-4,6-dideoxy-D-galactose + Undecaprenyl-diphospho-N-acetylglucosamine-N-acetylmannosaminuronate => DTDP + H+ + Undecaprenyl-diphospho N-acetylglucosamine-N-acetylmannosaminuronate-N-acetamido-4,6-dideoxy-D-galactose  (cytosol)
   Genes: rffT [ECO103_4371]

107. UDP-N-acetylglucosamine 2-epimerase, EC 5.1.3.14
   UDP-N-acetyl-D-glucosamine <=> UDP-N-acetyl-D-mannosamine  (cytosol)
   Genes: rffE [ECO103_4378]

108. UDP-N-acetyl-D-mannosamine oxidoreductase, EC 1.1.1.336
   H2O + 2 Nicotinamide adenine dinucleotide + UDP-N-acetyl-D-mannosamine => 3 H+ + 2 Nicotinamide adenine dinucleotide - reduced + UDP-N-acetyl-D-mannosaminouronate  (cytosol)
   Genes: rffD [ECO103_4377]

109. UDP-N-acetylglucosamine 1-carboxyvinyltransferase, EC 2.5.1.7
   Phosphoenolpyruvate + UDP-N-acetyl-D-glucosamine => Phosphate + UDP-N-acetyl-3-O-(1-carboxyvinyl)-D-glucosamine  (cytosol)
   Genes: murA [ECO103_3936]

110. UDP-N-acetylenolpyruvoylglucosamine reductase, EC 1.3.1.98
   H+ + Nicotinamide adenine dinucleotide phosphate - reduced + UDP-N-acetyl-3-O-(1-carboxyvinyl)-D-glucosamine => Nicotinamide adenine dinucleotide phosphate + UDP-N-acetylmuramate  (cytosol)
   Genes: murB [ECO103_4726]

111. UDP-N-acetylmuramoyl-L-alanine synthetase, EC 6.3.2.8
   L-Alanine + ATP + UDP-N-acetylmuramate => ADP + H+ + Phosphate + UDP-N-acetylmuramoyl-L-alanine  (cytosol)
   Genes: murC [ECO103_0093]

112. UDP-N-acetylmuramoyl-L-alanyl-D-glutamate synthetase, EC 6.3.2.9
   ATP + D-Glutamate + UDP-N-acetylmuramoyl-L-alanine => ADP + H+ + Phosphate + UDP-N-acetylmuramoyl-L-alanyl-D-glutamate  (cytosol)
   Genes: murD [ECO103_0090]

113. UDP-N-acetylmuramoyl-L-alanyl-D-glutamyl-meso-2,6-diaminopimelate synthetase, EC 6.3.2.13
   Meso-2,6-Diaminoheptanedioate + ATP + UDP-N-acetylmuramoyl-L-alanyl-D-glutamate => ADP + H+ + Phosphate + UDP-N-acetylmuramoyl-L-alanyl-D-gamma-glutamyl-meso-2,6-diaminopimelate  (cytosol)
   Genes: murE [ECO103_0087]

114. Glucose-1-phosphate thymidylyltransferase, EC 2.7.7.24
   DTTP + D-Glucose 1-phosphate + H+ => DTDPglucose + Diphosphate  (cytosol)
   Genes: rffH [ECO103_4375]

115. DTDPglucose 4,6-dehydratase, EC 4.2.1.46
   DTDPglucose => DTDP-4-dehydro-6-deoxy-D-glucose + H2O  (cytosol)
   Genes: rffG [ECO103_4376] or rmlB [ECO103_2520]

116. DTDP-4-amino-4,6-dideoxy-D-glucose transaminase, EC 2.6.1.59
   DTDP-4-dehydro-6-deoxy-D-glucose + L-Glutamate => 2-Oxoglutarate + DTDP-4-amino-4,6-dideoxy-D-galactose  (cytosol)
   Genes: rffA [ECO103_4373]

117. DTDP-4-amino-4,6-dideoxy-D-glucose acetyltransferase, EC 2.3.1.210
   Acetyl-CoA + DTDP-4-amino-4,6-dideoxy-D-galactose => Coenzyme A + DTDP-4-acetamido-4,6-dideoxy-D-galactose + H+  (cytosol)
   Genes: rffC [ECO103_4374]

118. UTP-glucose-1-phosphate uridylyltransferase (irreversible), EC 2.7.7.9, 2.7.7.64
   D-Glucose 1-phosphate + H+ + UTP => Diphosphate + UDPglucose  (cytosol)
   Genes: galU [ECO103_1338]

119. UDPglucose 6-dehydrogenase, EC 1.1.1.22
   H2O + 2 Nicotinamide adenine dinucleotide + UDPglucose => 3 H+ + 2 Nicotinamide adenine dinucleotide - reduced + UDP-D-glucuronate  (cytosol)
   Genes: ugd [ECO103_2507]

120. Glutamine-fructose-6-phosphate transaminase, EC 2.6.1.16
   D-Fructose 6-phosphate + L-Glutamine => D-Glucosamine 6-phosphate + L-Glutamate  (cytosol)
   Genes: glmS [ECO103_4429]

121. Phosphoglucosamine mutase, EC 5.4.2.10
   D-Glucosamine 1-phosphate <=> D-Glucosamine 6-phosphate  (cytosol)
   Genes: glmM [ECO103_3923]

122. Glutamate racemase, EC 5.1.1.3
   D-Glutamate <=> L-Glutamate  (cytosol)
   Genes: murI [ECO103_4725]

123. Myo-inositol 1-phosphatase, EC 3.1.3.25
   H2O + 1D-myo-Inositol 1-phosphate => Myo-Inositol + Phosphate  (cytosol)
   Genes: suhB [ECO103_3050]

124. Undecaprenyl-diphosphatase
   H2O + Undecaprenyl diphosphate => H+ + Phosphate + Undecaprenyl phosphate  (cytosol)
   Genes: ybjG [ECO103_0885] or pgpB [ECO103_1441] or bacA [ECO103_3737]

125. Undecaprenyl phosphate 4-amino-4-deoxy L-arabinose synthase
   Undecaprenyl phosphate + Uridine 5''-diphospho-{beta}-4-deoxy-4-amino-L-arabinose => Undecaprenyl phosphate-4-amino-4-deoxy-L-arabinose + UDP  (cytosol)
   Genes: arnC [ECO103_2720]

126. Undecaprenyl-diphosphatase (periplasm)
   H2O + Undecaprenyl diphosphate => H+ + Phosphate + Undecaprenyl phosphate  (periplasm)
   Genes: pgpB [ECO103_1441] or bacA [ECO103_3737] or ybjG [ECO103_0885]

127. GDP-4-dehydro-6-deoxy-D-mannose epimerase, EC 5
   GDP-4-dehydro-6-deoxy-D-mannose => GDP-4-oxo-L-fucose  (cytosol)
   Genes: fcl [ECO103_2531]

128. GDP-4-oxo-L-fucose reductase, EC 1.1.1.271
   GDP-4-oxo-L-fucose + H+ + Nicotinamide adenine dinucleotide phosphate - reduced => GDP-L-fucose + Nicotinamide adenine dinucleotide phosphate  (cytosol)
   Genes: fcl [ECO103_2531]

129. GDP-mannose mannosyl hydrolase
   GDP-D-mannose + H2O => GDP + H+ + D-Mannose  (cytosol)
   Genes: nudD [ECO103_2530]

130. GDP-mannose phyrophosphatase, EC 3.6.1.-, 3.6.1.21
   GDP-D-mannose + H2O => GMP + 2 H+ + D-Mannose 1-phosphate  (cytosol)
   Genes: yffH [ECO103_2976]

131. Mannose-1-phosphate guanylyltransferase (GDP), EC 2.7.7.22
   GDP + H+ + D-Mannose 1-phosphate => GDP-D-mannose + Phosphate  (cytosol)
   Genes: cpsB [ECO103_2528]

132. GDP-D-mannose dehydratase, EC 4.2.1.47
   GDP-D-mannose => GDP-4-dehydro-6-deoxy-D-mannose + H2O  (cytosol)
   Genes: gmd [ECO103_2532]